(3R)-3-Hydroxydecanoyl-[acyl-carrier protein]
KEGG compound C04619
Also called: (R)-3-Hydroxydecanoyl-[acyl-carrier protein]

## Properties
  Formula: C10H19O2SR

## Reactions
  (3R)-3-Hydroxydecanoyl-[acyl-carrier protein] <=> cis-Dec-3-enoyl-[acp] + H2O (R04416)
  (3R)-3-Hydroxydecanoyl-[acyl-carrier protein] + NADP+ <=> 3-Oxodecanoyl-[acp] + NADPH (R04534, EC 1.1.1.100, 2.3.1.85)
  (3R)-3-Hydroxydecanoyl-[acyl-carrier protein] <=> trans-Dec-2-enoyl-[acp] + H2O (R04535, EC 2.3.1.85, 2.3.1.86)

## Pathways
  Fatty acid biosynthesis (map00061)
  Metabolic pathways (map01100)
  Fatty acid metabolism (map01212)

## Modules
  Fatty acid biosynthesis, elongation (M00083)

## Classification
  Lipids > FA  Fatty acyls > FA07 Fatty esters > FA0706 Fatty acyl ACPs

## Comment
  Generic compound in reaction hierarchy

## Cross-references
  PubChem: 7209
